probable ATP-binding component of ABC transporter (PA5503)

Organism: Pseudomonas aeruginosa PAO1
Location: Cytoplasmic Membrane
Specific function: ATP binding, ATPase activity

Gene Ontology:
Function: ATP binding; ATPase activity